Kinetic measurements of one enzymatic reaction
Lactococcus lactis subsp. cremoris: Dipeptidases (EC 3.4.13).
  forward direction; rate law Michaelis-Menten; recombinant; pH 7, 30 °C; Vmax 0.001217 ± 0.00016 mol s^-1 g^-1, Km(L-Phenylalanyl-L-phenylalanine) 0.0112 ± 0.001 M, concentration(unknown compound) 0.02 mg/ml, concentration(L-Phenylalanyl-L-phenylalanine) 0.001 to 0.04 M

Reaction: H2O + L-Phenylalanyl-L-phenylalanine <-> 2 L-Phenylalanine (SABIO-RK)